Organism: Homo sapiens

Receptors in cell-cell communication lists:
1. NR1I3 (Nuclear receptor subfamily 1 group I member 3): listed by MetaLinksDB; metabolite activation; score 700; score 813

Ligand: 5a-Androstan-3b-ol